Pathway figure: Epigenetic changes induced by iAs
Paper: Arsenic-induced neurotoxicity: A mechanistic appraisal. Carla Garza-Lombó, et al. J Biol Inorg Chem. ;24(8):1305-1316. PMC6903391, F3
Possible Homo sapiens genes, matched automatically to the figure's text: HLA-DRB1, MTHFR, BHMT, CBS, CTH, AS3MT

Caption: (a) iAs detoxification by arsenite methyltransferase (AS3MT) and glutathione (GSH) requires adenosylmethionine (SAM) consumption. In the transsulfuration pathway methionine is converted to SAM in an ATP-dependent reaction catalyzed by methionine adenosyltransferase (MAT). Subsequently, S-adenosylhomocysteine (SAH) is generated via the activity of a number of methyltransferases (MeTs). SAH is hydrolyzed by SAH hydrolase (SAHH) to adenosine and homocysteine. Homocysteine is conjugated with serine to provide cystathionine by the action of cystathionine beta synthase (CBS). Finally, cystathionine-γ-lyase (CTH, or γ-cystathionase) catalyzes the conversion of cystathionine to cysteine, which is used for de novo GSH synthesis, (b) If homocysteine is converted to cysteine and cannot be recycled re-methylated to methionine via the activities of betaine hydroxy methyltransferase (BHMT) or methionine synthase (MS) the SAM pool is depleted. SAM depletion will alter both DNA and histone methylation and the epigenetic signature in the brain that determines the expression of genes that might affect the neurodevelopmental processes. (c) Similarly, inhibition of pyruvate dehydrogenase (PDH) by iAs will impair Acetyl-CoA synthesis and as a consequence the acetylation of histones by histone acetyltransferases (HAT) and the epigenetic regulation of genes. CoA, coenzyme A; 5,10-MeTHF, 5,10-methylene tetrahydrofolate; 2-MG, 2-methyl glycine; 5-MTHF, 5-methyl tetrahydrofolate; MTHFR, methyl tetrahydrofolate reductase; Pi, phosphate; PPi, diphosphate; TCA, tricarboxylic acid.
